Curated chemical-gene interactions, Comparative Toxicogenomics Database
Organism: Homo sapiens

The compound binds to protein:
- DNMT1, DNMT3A (PMID 31595789)

Compound: flocoumafen (MeSH C048069)
